Coordinately up-regulated TCA cycle genes in CD8+ T cells from the VIR group (VIR versus LTNP) illustrated in TCA cycle pathway from Kyoto Encyclopedia of Genes and Genomes (KEGG; http://www.genome.jp/kegg/)
Genome-wide analysis of primary CD4+ and CD8+ T cell transcriptomes shows evidence for a network of enriched pathways associated with HIV disease. Jing Qin Wu, et al. Retrovirology. 2011;8:18-18. PMC3068086, F4

Coordinately up-regulated TCA cycle genes in CD8+ T cells from the VIR group (VIR versus LTNP) illustrated in TCA cycle pathway from Kyoto Encyclopedia of Genes and Genomes (KEGG; http://www.genome.jp/kegg/). The enzymes encoded by coordinately up-regulated TCA cycle genes are highlighted in red and these include ATP citrate lyase (EC:2.3.3.8; gene symbol ACLY), aconitase 1, soluble and aconitase 2, mitochondrial (EC:4.2.1.3; gene symbol ACO1 and ACO2), isocitrate dehydrogenase 2 (NADP+), mitochondrial (EC:1.1.1.42; gene symbol IDH2), isocitrate dehydrogenase 3 (NAD+) gamma (EC:1.1.1.41; gene symbol IDH3G), oxoglutarate (alpha-ketoglutarate) dehydrogenase (EC:1.2.4.2; gene symbol OGDH), succinate-CoA ligase, alpha subunit (EC:6.2.1.4; gene symbol SUCLG1), succinate-CoA ligase, ADP-forming, beta subunit (EC:6.2.1.5; gene symbol SUCLG2), succinate dehydrogenase complex, subunit C (EC:1.3.5.1; gene symbol SDHC), fumarate hydratase (EC:4.2.1.2; gene symbol FH), malate dehydrogenase 1 and 2, (EC:1.1.1.37; gene symbol MDH1 and MDH2), and phosphoenolpyruvate carboxykinase 2 (mitochondrial) (EC:4.1.1.32; gene symbol PCK2). Coordinately up-regulated pathways, which are closely articulated with the TCA cycle, are highlighted by red rectangles. The TCA cycle intermediates linked to other pathways are highlighted by red circles.

Text mining of the figure suggests these Homo sapiens genes: PCK2, MDH2, MDH1, ACLY, IDH2, IDH3G, SDHC, OGDH, MAPDA, SUCLG2
